Equation: L-threonyl-[protein] + UDP-N-acetyl-alpha-D-glucosamine = 3-O-(N-acetyl-beta-D-glucosaminyl)-L-threonyl-[protein] + UDP + H(+)
Left side:
- L-threonyl-[protein]: GENERIC:11060; reactive part L-threonine residue (CHEBI:30013)
- UDP-N-acetyl-alpha-D-glucosamine [UDP-N-acetyl-α-D-glucosamine(2−)]: CHEBI:57705; formula C17H25N3O17P2, charge -2; SMILES CC(=O)N[C@H]1[C@@H](OP(=O)([O-])OP(=O)([O-])OC[C@H]2O[C@@H](n3ccc(=O)[nH]c3=O)[C@H](O)[C@@H]2O)O[C@H](CO)[C@@H](O)[C@@H]1O
Right side:
- 3-O-(N-acetyl-beta-D-glucosaminyl)-L-threonyl-[protein]: GENERIC:12252; reactive part O-(N-acetyl-beta-D-glucosaminyl)-L-threonine residue (CHEBI:90840)
- UDP [UDP(3−)]: CHEBI:58223; formula C9H11N2O12P2, charge -3; SMILES O=c1ccn([C@@H]2O[C@H](COP(=O)([O-])OP(=O)([O-])[O-])[C@@H](O)[C@H]2O)c(=O)[nH]1
- H(+) [hydron]: CHEBI:15378; formula H, charge 1; SMILES [H+]
Reaction SMILES (left to right): *N[C@H](C(*)=O)[C@@H](C)O.CC(=O)N[C@H]1[C@@H](OP(=O)([O-])OP(=O)([O-])OC[C@H]2O[C@@H](N3C=CC(=O)NC3=O)[C@H](O)[C@@H]2O)O[C@H](CO)[C@@H](O)[C@@H]1O>>*N[C@H](C(*)=O)[C@@H](C)O[C@@H]1O[C@H](CO)[C@@H](O)[C@H](O)[C@H]1NC(C)=O.O=C1C=CN([C@@H]2O[C@H](COP(=O)([O-])OP(=O)([O-])[O-])[C@@H](O)[C@H]2O)C(=O)N1.[H+]
Status: approved, chemically balanced.

Enzymes curated in Swiss-Prot (24 proteins, 20 organisms):
- Arabidopsis thaliana (Mouse-ear cress): SPY (Q96301; physiological direction left-to-right; experimental); SEC (Q9M8Y0; experimental; PMID:12136030)
- Drosophila melanogaster (Fruit fly): Eogt (Q9VQB7; experimental; PMID:22158438)
- Giardia intestinalis (strain ATCC 50803 / WB clone C6) (Giardia lamblia): GL50803_12081 (A8BFN4; experimental; PMID:18948359)
- Homo sapiens (Human): OGT (O15294; physiological direction left-to-right; experimental; PMID:15361863, PMID:21240259, PMID:21285374, PMID:24563466, PMID:26237509, PMID:37541260, PMID:26678539, PMID:27713473); EOGT (Q5NDL2; by similarity)
- Mus musculus (Mouse): Eogt (Q8BYW9; experimental; PMID:22310717); Ogt (Q8CGY8; experimental; PMID:29465778)
- Rattus norvegicus (Rat): Ogt (P56558; experimental; PMID:10542233, PMID:24995978); Eogt (Q5NDL0; by similarity)
- Bos taurus (Bovine): EOGT (A0JND3; by similarity)
- Caenorhabditis elegans: ogt-1 (O18158; by similarity)
- Canis lupus familiaris (Dog) (Canis familiaris): EOGT (Q5NDL9; by similarity)
- Eustoma russellianum (Showy prairie gentian) (Eustoma grandiflorum): SPY (Q8LP10; by similarity)
- Gallus gallus (Chicken): EOGT (Q5NDL3; by similarity)
- Hordeum vulgare (Barley): SPY (O82422; by similarity)
- Oryctolagus cuniculus (Rabbit): OGT (P81436; curator inference; PMID:2137449)
- Oryza sativa subsp. japonica (Rice): SPY (Q6YZI0; by similarity)
- Pan troglodytes (Chimpanzee): EOGT (Q5NDL1; by similarity)
- Petunia hybrida (Petunia): SPY (O82039; by similarity)
- Solanum lycopersicum (Tomato) (Lycopersicon esculentum): SPY (Q8RVB2; by similarity)
- Sus scrofa (Pig): OGT (Q27HV0; physiological direction left-to-right; by similarity)
- Xenopus laevis (African clawed frog): eogt (Q6GQ23; by similarity)
- Xenopus tropicalis (Western clawed frog) (Silurana tropicalis): eogt (Q08CY9; by similarity)

Literature: PMID:18948359, PMID:22158438, PMID:16541109, PMID:21240259, PMID:9083068, PMID:22310717, PMID:1533623, PMID:18818698

Enzyme classification: EC 2.4.1.255, protein O-GlcNAc transferase
Gene Ontology function: GO:0097363 protein O-acetylglucosaminyltransferase activity
Cross-references: KEGG R09677; MetaCyc RXN-11890
Rhea entry RHEA:48908.
